Source: MetaCyc pathway diagram

Processes:
1. 4α-carboxy-4β,14α-dimethyl-9β,19-cyclo-5α-ergost-24(24^1)-en-3β-ol + NAD+ => NADH + CO2 + cycloeucalenone
   catalysed by: 3β-hydroxysteroid dehydrogenase/C4-decarboxylase
2. NADPH + cycloeucalenone + H+ => cycloeucalenol + NADP+
   catalysed by: sterone reducatase
3. cycloeucalenol => obtusifoliol
   catalysed by: CPI1
4. 3 NADPH + 3 O2 + obtusifoliol + 2 H+ => 3 NADP+ + formate + 4 H2O + 4α-methyl-5α-ergosta-8,14,24(28)-trien-3β-ol
   catalysed by: CYP51G1; OBT14DM [endoplasmic reticulum] (inhibited by methyl-1-(2,2-dimethylindan-1R-yl)-imidazole-5-carboxylate [endoplasmic reticulum], 7-oxo-24(25)-dihydro-29-nor-lanosterol [endoplasmic reticulum], methyl-1-(2,2-dimethylindan-1S-yl)-imidazole-5-carboxylate [endoplasmic reticulum], 7-oxo-24-ξ(24')-dihydro-obtusifoliol [endoplasmic reticulum])
5. NADPH + H+ + 4α-methyl-5α-ergosta-8,14,24(28)-trien-3β-ol => 4α-methyl-5α-ergosta-8,24-dien-3β-ol + NADP+
   catalysed by: FK (inhibited by 15-azasterol)
6. 4α-methyl-5α-ergosta-8,24-dien-3β-ol => 24-methylenelophenol
   catalysed by: HYD1
7. 24-methylenelophenol + SAM => H+ + SAH + 24-ethylidenelophenol
   catalysed by: 24-methylenesterol C-methyltransferase; SMT2; sterol methyltransferase; SMT2-2 (needs or is activated by (indol-3-yl)acetate); sterol 24C methyltransferase (needs or is activated by (indol-3-yl)acetate)
8. 24-ethylidenelophenol + O2 + NADH + H+ => H2O + 4α-hydroxymethyl-stigmasta-7,24(24^1)-dien-3β-ol + NAD+
   catalysed by: 4-α-methyl-Δ7-sterol-4α-methyl oxidase
9. NAD+ + 4α-carboxy-ergosta-7,24(24^1)-dien-3β-ol => NADH + episterone + CO2
   catalysed by: 3β-hydroxysteroid dehydrogenase/C4-decarboxylase
10. NADPH + episterone + H+ => episterol + NADP+
11. O2 + episterol + 2 a ferrocytochrome b5 + 2 H+ => ergosta-5,7,24(28)-trien-3β-ol + 2 H2O + 2 a ferricytochrome b5
   catalysed by: DWF7; C-5 sterol desaturase; sterol C-5 desaturase
12. H+ + ergosta-5,7,24(28)-trien-3β-ol + NADPH => 24-methylenecholesterol + NADP+
   catalysed by: sterol Δ7 reductase [endoplasmic reticulum]
13. 24-methylenecholesterol => 24-methyldesmosterol
   catalysed by: DWF1 [endoplasmic reticulum]
14. A(H2) + 24-methyldesmosterol => 24-epi-campesterol + A
15. 24-epi-campesterol + O2 + a reduced [NADPH-hemoprotein reductase] => an oxidized [NADPH-hemoprotein reductase] + brassicasterol + 2 H2O
   catalysed by: C-22 sterol desaturase
16. 4α-carboxy-stigmasta-7,24(24^1)-dien-3β-ol + NAD+ => avenastenone + CO2 + NADH
   catalysed by: 3β-hydroxysteroid dehydrogenase/C4-decarboxylase
17. H+ + NADPH + avenastenone => avenasterol + NADP+
   catalysed by: sterone reducatase
18. 2 a ferrocytochrome b5 + avenasterol + 2 H+ + O2 => 5-dehydroavenasterol + 2 a ferricytochrome b5 + 2 H2O
   catalysed by: DWF7
19. H+ + 5-dehydroavenasterol + NADPH => isofucosterol + NADP+
   catalysed by: sterol Δ7 reductase [endoplasmic reticulum]
20. isofucosterol => Δ24-25-sitosterol
   catalysed by: DWF1 [endoplasmic reticulum]
21. H+ + Δ24-25-sitosterol + NADPH => sitosterol + NADP+
   catalysed by: DWF1 [endoplasmic reticulum]
22. sitosterol + a reduced [NADPH-hemoprotein reductase] + O2 => an oxidized [NADPH-hemoprotein reductase] + 2 H2O + stigmasterol
   catalysed by: C-22 sterol desaturase
23. NAD+ + 4α-carboxy-4β,14α-dimethyl-9β,19-cyclo-5α-ergost-24(24^1)-en-3β-ol + H2O => O2 + NADH + 4α-formyl,4β,14α-dimethyl-9β,19-cyclo-5α-ergost-24(24^1)-en-3β-ol
   catalysed by: 4,4-dimethyl-9β,19-cyclopropylsterol-4α-methyl oxidase
24. 2 H2O + 4α-formyl,4β,14α-dimethyl-9β,19-cyclo-5α-ergost-24(24^1)-en-3β-ol + NAD+ => O2 + H+ + NADH + 4α-hydroxymethyl,4β,14α-dimethyl-9β,19-cyclo-5α-ergost-24(24^1)-en-3β-ol
   catalysed by: 4,4-dimethyl-9β,19-cyclopropylsterol-4α-methyl oxidase
25. 4α-carboxy-stigmasta-7,24(24^1)-dien-3β-ol + NAD+ + H2O => O2 + 4α-formyl-stigmasta-7,24(24^1)-dien-3β-ol + NADH
   catalysed by: 4-α-methyl-Δ7-sterol-4α-methyl oxidase
26. NAD+ + 4α-formyl-stigmasta-7,24(24^1)-dien-3β-ol + 2 H2O => H+ + NADH + O2 + 4α-hydroxymethyl-stigmasta-7,24(24^1)-dien-3β-ol
   catalysed by: 4-α-methyl-Δ7-sterol-4α-methyl oxidase
27. 4α-carboxy-ergosta-7,24(24^1)-dien-3β-ol + H2O + NAD+ => NADH + 4α-formyl-ergosta-7,24(24^1)-dien-3β-ol + O2
   catalysed by: 4-α-methyl-Δ7-sterol-4α-methyl oxidase
28. 4α-formyl-ergosta-7,24(24^1)-dien-3β-ol + 2 H2O + NAD+ => NADH + 4α-hydroxymethyl-ergosta-7,24(24^1)-dien-3β-ol + H+ + O2
   catalysed by: 4-α-methyl-Δ7-sterol-4α-methyl oxidase
29. H+ + O2 + 24-methylenelophenol + NADH => H2O + 4α-hydroxymethyl-ergosta-7,24(24^1)-dien-3β-ol + NAD+
   catalysed by: 4-α-methyl-Δ7-sterol-4α-methyl oxidase
30. H+ + NADPH + 24-methyldesmosterol => campesterol + NADP+
   catalysed by: DWF1 [endoplasmic reticulum]
31. NADP+ + campesterol => crinosterol + H+ + NADPH
32. 2 (2E,6E)-farnesyl diphosphate + H+ + NAD(P)H => 2 diphosphate + NAD(P)+ + squalene
   catalysed by: squalene synthetase; SQS [endoplasmic reticulum]; SQS1 [endoplasmic reticulum]; lycopaoctaene synthase; squalene synthase
33. O2 + a reduced [NADPH-hemoprotein reductase] + squalene => an oxidized [NADPH-hemoprotein reductase] + H2O + (3S)-2,3-epoxy-2,3-dihydrosqualene
   catalysed by: squalene monooxygenase; squalene monooxygenase [endoplasmic reticulum] (needs or is activated by FAD [endoplasmic reticulum]) (inhibited by selenite [endoplasmic reticulum], tellurite [endoplasmic reticulum]); squalene epoxidase; squalene monooxygenase (needs or is activated by NADPH, FAD) (inhibited by terbinafine)
34. (3S)-2,3-epoxy-2,3-dihydrosqualene => cycloartenol
   catalysed by: cycloartenol synthase; AsCS1; CAS1
35. SAM + cycloartenol => SAH + 24-methylenecycloartanol + H+
   catalysed by: SMT1; SMT2 (inhibited by sitosterol [endoplasmic reticulum], 24-ethylidenelophenol [endoplasmic reticulum], 24-methylenecycloartanol [endoplasmic reticulum], 25-azacycloartenol [endoplasmic reticulum])
36. H+ + NADH + O2 + 24-methylenecycloartanol => NAD+ + 4α-hydroxymethyl,4β,14α-dimethyl-9β,19-cyclo-5α-ergost-24(24^1)-en-3β-ol + H2O
   catalysed by: 4,4-dimethyl-9β,19-cyclopropylsterol-4α-methyl oxidase

Pathway name: phytosterol biosynthesis (plants)

Identifier: PWY-2541
